microRNA: hsa-miR-609
Species: Homo sapiens
Database: miRTarBase
Content: experimentally tested microRNA to target interactions; genes are those of the organism named

Weak evidence from HITS-CLIP, PMID 19536157 (3):
DPY19L4, LRRC10, TMPRSS6

Weak evidence from HITS-CLIP, PMID 23313552 (7):
- ALDH6A1 (aldehyde dehydrogenase 6 family member A1)
- PLAC8 (placenta associated 8)
- NFIC (nuclear factor I C)
- CHTOP (chromatin target of PRMT1)
- RAP2B (RAP2B, member of RAS oncogene family)
- COX6B1 (cytochrome c oxidase subunit 6B1)
- ZNF682 (zinc finger protein 682)

Weak evidence from HITS-CLIP, PMID 23706177 (1):
CPM

Weak evidence from HITS-CLIP, PMID 23824327 (5):
- KCND3 (potassium voltage-gated channel subfamily D member 3)
- TIMM29 (translocase of inner mitochondrial membrane 29)
- DHODH (dihydroorotate dehydrogenase (quinone))
- GRK3 (G protein-coupled receptor kinase 3)
- PARP2 (poly(ADP-ribose) polymerase 2)

Weak evidence from HITS-CLIP, PMID 28735896 (1):
WHAMM

Weak evidence from PAR-CLIP, PMID 20371350 (3):
ALKBH5, ZBED3, SMC1A

Weak evidence from PAR-CLIP, PMID 21572407 (4):
- ACP1 (acid phosphatase 1)
- MYO1H (myosin IH)
- PALM2AKAP2 (PALM2 and AKAP2 fusion)
- GPBP1L1 (GC-rich promoter binding protein 1 like 1)

Weak evidence from PAR-CLIP, PMID 23446348 (4):
DIABLO MED28 NACC2 TMED4

Weak evidence from PAR-CLIP, PMID 23592263 (10):
PRRT2, ARID1A, MAX, SYT2, RPS24, GLUD1, FXR2, UBE2Q1, ZBTB35, HAPSTR1

Weak evidence from PAR-CLIP, PMID 24398324 (2):
EEF2 ZNF385A

Weak evidence from PAR-CLIP, PMID 26701625 (7):
- FOXK1 (forkhead box K1)
- PPP1R9B (protein phosphatase 1 regulatory subunit 9B)
- VASP (vasodilator stimulated phosphoprotein)
- CHD3 (chromodomain helicase DNA binding protein 3)
- GLIS2 (GLIS family zinc finger 2)
- MPP2 (MAGUK p55 scaffold protein 2)
- RUSF1 (RUS family member 1)

Weak evidence from PAR-CLIP, PMID 27292025 (5):
DPPA4, RAB5B, RPL23A, ZMIZ1, ZNF394
